Aave_3430 regulon
Comamonas testosteroni KF-1, RegPrecise 3

Regulator family: GntR/MocR
Regulator locus tag: CtesDRAFT_4867
Regulog: Aave_3430 - Comamonadaceae
Regulator type: Transcription factor
Size: 2 genes in 2 operons
Method: comparative genomics reconstruction; positions are relative to the first gene's start codon

Regulated operons:
- Aave_3430. Site: ACAGGCACAGCAAC-(11)-GGCGTAGCAGCGCG-(9)-GTATCTGTTCTGCT-(11)-CAATCTGTATCTGT at -108 (score 13.5). Genes: Aave_3430 (CtesDRAFT_4867): Transcriptional regulator, GntR family.
- CtesDRAFT_5133. Site: ACAGATACAGATTG-(11)-AGCAGAACAGATAC-(9)-CGCGCTGCTACGCC-(11)-GTTGCTGTGCCTGT at -102 (score 19.2). Genes: CtesDRAFT_5133: hypothetical protein.
